MIR4791 (Homo sapiens): relations recorded in Comparative Toxicogenomics Database

MIR4791 is affected by (-)-citrinin [PMID 30428381]; chromium(6+) [PMID 35101437]; ochratoxin A [PMID 30428381].